Compound: Triazamate
KEGG compound C18770

Properties
- Formula: C13H22N4O3S
- Exact mass: 314.1413
- Mol weight: 314.41

Classification
- Pesticides > Pesticides > Insecticides > Others

Cross-references
- CAS: 112143-82-5
- PubChem: 124489444
- ChEBI: 38576
